Biosynthesis of SSV-2083 in Streptomyces sviceus ATCC 29083

Organism: Streptomyces sviceus ATCC 29083 (NCBI taxon 463191)
Biosynthetic class: ribosomal, RiPP (RiPP type Lanthipeptide)
Locus: NZ_CM000951.1, positions 7626723-7632847
Annotation: completeness complete, quality questionable.

Compounds
SSV-2083

Genes, in cluster order
SSEG_05172 (56 aa, + strand): prepropeptide. role: precursor biosynthesis
SSEG_RS44950 (WP_106433542.1; 44 aa, + strand): lasso RiPP family leader peptide-containing protein
SSEG_RS34070 (106 aa, + strand): asparagine synthetase B family protein
SSEG_RS34075 (WP_050789791.1; 481 aa, + strand): asparagine synthase-related protein. predicted role: biosynthetic; domains Asn_synthase
SSEG_09672 (440 aa, + strand): lactamase. role: resistance/immunity; domains Asn_synthase
SSEG_RS34080 (WP_007385814.1; 87 aa, + strand): lasso peptide biosynthesis PqqD family chaperone. predicted role: biosynthetic, additional; domains Stand_Alone_Lasso_RRE, Lasso_Fused_RRE, PF05402
SSEG_RS34085 (WP_007385815.1; 165 aa, + strand): lasso peptide biosynthesis B2 protein. predicted role: biosynthetic; domains PF13471
SSEG_RS34090 (WP_007385816.1; 325 aa, + strand): daunorubicin resistance protein DrrA family ABC transporter ATP-binding protein. predicted role: transport
SSEG_RS34095 (WP_007385817.1; 294 aa, + strand): ABC transporter permease. predicted role: transport
SSEG_RS34100 (WP_007385818.1; 162 aa, + strand): MauE/DoxX family redox-associated membrane protein
SSEG_RS34105 (WP_007385819.1; 272 aa, + strand): thioredoxin domain-containing protein

References: PMID 21983601